8-O-Methyltetrangulol (cpd09151) in ModelSEED biochemistry

formula C20H14O4, charge 0, mass 318.0; SMILES COc1cccc2c1C(=O)c1ccc3cc(C)cc(O)c3c1C2=O; InChIKey YCYXQISGHUDFRO-UHFFFAOYSA-N

KEGG C12398

Consumed in:
- 8-O-Methyltetrangulol => Tetrangulol (rxn04486)
- 8-O-Methyltetrangulol => 19-Hydroxy-8-O-methyltetrangulol (rxn04487)